Ortholog: hydroxymethylpyrimidine/phosphomethylpyrimidine kinase / thiaminase
KEGG ortholog K00877
Symbol: THI20
EC: 2.7.1.49, 2.7.4.7, 3.5.99.2

## Reactions catalysed
Thiamine + H2O <=> 4-Amino-5-hydroxymethyl-2-methylpyrimidine + 5-(2-Hydroxyethyl)-4-methylthiazole + H+ (R02133)
ATP + 4-Amino-5-hydroxymethyl-2-methylpyrimidine <=> ADP + 4-Amino-2-methyl-5-(phosphooxymethyl)pyrimidine (R03471)
ATP + 4-Amino-2-methyl-5-(phosphooxymethyl)pyrimidine <=> ADP + 4-Amino-5-hydroxymethyl-2-methylpyrimidine diphosphate (R04509)
4-Amino-5-aminomethyl-2-methylpyrimidine + H2O <=> 4-Amino-5-hydroxymethyl-2-methylpyrimidine + Ammonia (R09993)

## Pathways
Thiamine metabolism (map00730)
Metabolic pathways (map01100)
Biosynthesis of cofactors (map01240)

## Modules
Thiamine biosynthesis, pyridoxal-5P => TMP/thiamine/TPP (M00898)

## Functional classification
Enzymes > 2. Transferases > 2.7  Transferring phosphorus-containing groups > 2.7.1  Phosphotransferases with an alcohol group as acceptor > 2.7.1.49  hydroxymethylpyrimidine kinase
Enzymes > 2. Transferases > 2.7  Transferring phosphorus-containing groups > 2.7.4  Phosphotransferases with a phosphate group as acceptor > 2.7.4.7  phosphooxymethylpyrimidine kinase
Enzymes > 3. Hydrolases > 3.5  Acting on carbon-nitrogen bonds, other than peptide bonds > 3.5.99  In other compounds > 3.5.99.2  aminopyrimidine aminohydrolase

## Genes in model organisms
Saccharomyces cerevisiae (budding yeast): THI20, THI21
Schizosaccharomyces pombe (fission yeast): SPOM_SPCC18B5.05C, thi20, thi201

## Cross-references
COG: COG0351 COG0819
GO: 0008902 0008972 0050334

## References
Onozuka M et al. Involvement of thiaminase II encoded by the THI20 gene in thiamin salvage of Saccharomyces cerevisiae. FEMS Yeast Res 8:266-75 (2008) doi:10.1111/j.1567-1364.2007.00333.x
